Drug: Etoprine (USAN)
KEGG drug D04108

## Properties
  Formula: C12H12Cl2N4
  Exact mass: 282.0439
  Mol weight: 283.15

## Efficacy
  Antineoplastic

## Cross-references
  CAS: 18588-57-3
  PubChem: 47206059
  LigandBox: D04108
  NIKKAJI: J9.999F
